Defa39 (MGI:MGI:3611585)
Organism: Mus musculus
Type: Gene Ontology causal activity model

Annotated activities:
- Defa39 acts causally upstream of or within response to bacterium [expression pattern: PMID 23012479]